ADSS1 (Homo sapiens): relations recorded in HumanCyc
The pairs below are inferred automatically from reactions and complexes. Any citations are for those, not for the pair itself.

ADSS1 catalyses a step that follows the step catalysed by ACY3 [PMID 15786719]; ADAL [PMID 1592113, 15786719, 21755941, 32144205]; AGA [PMID 10571008, 15786719]; AMPD1 [PMID 1429593, 1592113, 9857047, 15786719]; AMPD2 [PMID 1429593, 1592113, 7646062, 9857047, 15646034, 15786719]; AMPD3 [PMID 1429593, 1592113, 9857047, 15786719]; ASPA [PMID 1592113, 15786719, 16669630, 17027983, 17194761, 18280251]; ASPG [PMID 1592113, 15786719, 24657844, 28542249]; ASRGL1 [PMID 1592113, 15786719, 19839645, 22861376, 22891768, 24768817]; GOT1 [PMID 7460273, 15786719]; GOT1L1 [PMID 15786719]; SLC1A1 [PMID 15786719]; SLC1A2 [PMID 15786719]; SLC1A6 [PMID 15786719].